Neuraminidase (gene NA, UniProt P31348, HMDBP14302)

Organism: Influenza A virus (A/Kiev/59/1979(H1N1))
EC: 3.2.1.18
Specific function: Catalyzes the removal of terminal sialic acid residues from viral and cellular glycoconjugates. Cleaves off the terminal sialic acids on the glycosylated HA during virus budding to facilitate virus release. Additionally helps virus spread through the circulation by further removing sialic acids from the cell surface. These cleavages prevent self-aggregation and ensure the efficient spread of the progeny virus from cell to cell. Otherwise, infection would be limited to one round of replication. Described as a receptor-destroying enzyme because it cleaves a terminal sialic acid from the cellular receptors. May facilitate viral invasion of the upper airways by cleaving the sialic acid moieties on the mucin of the airway epithelial cells. Likely to plays a role in the budding process through its association with lipid rafts during intracellular transport. May additionally display a raft-association independent effect on budding. Plays a role in the determination of host range restriction on replication and virulence. Sialidase activity in late endosome/lysosome traffic seems to enhance virus replication.
Domains: Neur (PF00064)

Gene Ontology
Biological process: viral budding from plasma membrane; carbohydrate metabolic process
Cellular component: virion membrane; host cell plasma membrane; integral to membrane
Molecular function: exo-alpha-(2->3)-sialidase activity; exo-alpha-(2->6)-sialidase activity; exo-alpha-(2->8)-sialidase activity; metal ion binding

References
PMID 16192481, PMID 15567494, PMID 15744059, PMID 4074401